# DRP2
Organism: Homo sapiens
Identifier: Q13474
Protein name: Dystrophin-related protein 2

Regulation collected from pathway and interaction resources:
1. Signalling regulators without a cited paper, each activates DRP2: CDK5, GSK3B [KEGG]
2. AR (Androgen receptor) regulates transcription of DRP2 [HTRIdb; PMID 20610535]
3. ESR1 (Estrogen receptor) regulates transcription of DRP2 [HTRIdb; PMID 18414489]
4. Binding partners, no direction known: DTNA [HPRD, Lit-BM-17, SPIKE; PMID 10767429, 16713569]

Intercellular roles and location: intracellular, plasma membrane